One subsystem of iUMN146_1321, a genome-scale metabolic model of Escherichia coli UM146: 1 reaction and 1 gene.

reaction | equation | compartment | EC | gene rule | PMID
Deoxyadenylate kinase | ATP + DAMP ⇌ ADP + DADP | cytosol | 2.7.4.11, 2.7.4.13, 2.7.4.3 | adk | -

Subsystem: purine metabolism